kif3a (ZFIN:ZDB-GENE-050417-71)
GO-CAM causal activity model. Organism: Danio rerio.

Annotated activities:
- kif3a acts causally upstream of or within intracellular protein localization [mutant phenotype: PMID 27470972]
- kif3a acts causally upstream of or within photoreceptor cell outer segment organization [mutant phenotype: PMID 27470972]
- kif3a acts causally upstream of or within cilium assembly [mutant phenotype: PMID 27038111]
Other statements:
- kif3a (part of kinesin complex) [direct assay: PMID 19384852]